Reaction: (15Z)-tetracosenoate (MNXM1108399) + H(+) (MNXM1) + cholesterol (MNXM726122) = Cholest-5-En-3Beta-Yl (15Z-Tetracosenoate) (MNXM744569) + H2O (WATER)
Mass and charge balanced.
Compounds:
- (15Z)-tetracosenoate (MNXM1108399; chebi:32392), C24H45O2, charge -1, SMILES CCCCCCCC/C=C\CCCCCCCCCCCCCC(=O)[O-]
- H(+) (MNXM1; mnx:PROTON), H, charge 1, SMILES [H+]
- cholesterol (MNXM726122; chebi:16113), C27H46O, charge 0, SMILES CC(C)CCC[C@@H](C)[C@H]1CC[C@H]2[C@@H]3CC=C4C[C@@H](O)CC[C@]4(C)[C@H]3CC[C@]12C
- Cholest-5-En-3Beta-Yl (15Z-Tetracosenoate) (MNXM744569; biggM:M01465), C51H90O2, charge 0, SMILES CCCCCCCCCCCCCCCCCC/C=C\CCCC(=O)O[C@H]1CC[C@@]2(C)C(=CCC3C4CCC([C@H](C)CCCC(C)C)[C@@]4(C)CCC32)C1
- H2O (WATER; mnx:WATER), H2O, charge 0, SMILES [H]O[H]

The same reaction in each source database:
- BiGG: H+ + Chsterol c + Nervonic acid = H2O H2O + Cholest-5-En-3Beta-Yl (15Z-Tetracosenoate)

Names: Steryl-Ester Acylhydrolase

Source identifiers: BiGG HMR_3717
MetaNetX MNXR158794
